Relations of Homo sapiens 3-hydroxydecanoylcarnitine in Recon X, through Pathway Commons
These relations were computed from reaction records, so a cited paper may support only one of the underlying steps.

3-hydroxydecanoylcarnitine is produced from (R)-carnitine [PMID 44]; (S)-3-hydroxydecanoyl-CoA [PMID 44].
3-hydroxydecanoylcarnitine is used to produce (R)-carnitine [PMID 44]; (S)-3-hydroxydecanoyl-CoA [PMID 44].
3-hydroxydecanoylcarnitine reacts with coenzyme A(4-) [PMID 44].